superpathway of dTDP-glucose-derived antibiotic building blocks biosynthesis

Organisms with evidence: Escherichia coli str. K-12 substr. MG1655, Saccharopolyspora spinosa, Haloferax volcanii, Streptomyces antibioticus, Saccharopolyspora erythraea NRRL 2338, Escherichia coli, Streptomyces sp. KCTC 0041BP, Aneurinibacillus thermoaerophilus, Streptomyces venezuelae, Actinoalloteichus caeruleus, Streptomyces argillaceus, Streptomyces ravidus, Streptomyces fradiae, Streptomyces peucetius subsp. caesius, Sulfurisphaera tokodaii, Micromonospora megalomicea, Streptomyces venezuelae ATCC 10712, Amycolatopsis orientalis
Source: MetaCyc
The source copy stores no step order; order and directions below are inferred from shared metabolites.

Reactions in order:
1. dTTP + α-D-glucopyranose 1-phosphate + H+ => dTDP-α-D-glucose + diphosphate (EC 2.7.7.24; DTDPGLUCOSEPP-RXN)
   enzyme: dTDP-glucose pyrophosphorylase [Escherichia coli], encoded by rffH (b3789); located in cytosol
   enzyme: glucose-1-phosphate thymidylyltransferase [Saccharopolyspora spinosa], encoded by gtt (Q93EK1)
   enzyme: glucose-1-phosphate thymidylyltransferase [Haloferax volcanii], encoded by agl11 (HVO_2057)
   enzyme: glucose-1-phosphate thymidylyltransferase [Streptomyces antibioticus], encoded by oleS (Q9RR29)
   enzyme: glucose-1-phosphate thymidylyltransferase [Saccharopolyspora erythraea], encoded by rfbA (A4FPS2)
   enzyme: glucose-1-phosphate thymidylyltransferase [Escherichia coli], encoded by rmlA (Q6E7F3)
   enzyme: glucose-1-phosphate thymidylyltransferase [Streptomyces sp. KCTC 0041BP], encoded by gerD (Q331R2)
   enzyme: glucose-1-phosphate thymidylyltransferase [Aneurinibacillus thermoaerophilus], encoded by rmlA (Q6T1W3)
   enzyme: glucose-1-phosphate thymidylyltransferase [Streptomyces venezuelae], encoded by desIII (Q9ZGH2), jadQ
   enzyme: glucose-1-phosphate thymidylyltransferase [Actinoalloteichus caeruleus], encoded by novV (Q9L9E6)
   enzyme: dTDP-glucose pyrophosphorylase [Escherichia coli], encoded by rfbA (b2039); cofactors: Mg2+; inhibited by UDP-D-glucose (competitive), diphosphate, dTDP-β-L-rhamnose, dTDP-α-D-glucose; located in cytosol
   enzyme: glucose-1-phosphate thymidylyltransferase, gene not recorded
   enzyme: glucose-1-phosphate thymidylyltransferase [Streptomyces argillaceus], encoded by mtmD (Q194R4)
   enzyme: glucose-1-phosphate thymidylyltransferase [Streptomyces ravidus], encoded by ravd (D1H0J0)
   enzyme: glucose-1-phosphate thymidylyltransferase [Streptomyces fradiae], encoded by tylA1 (Q54143)
   enzyme: glucose-1-phosphate thymidylyltransferase [Streptomyces peucetius subsp. caesius], encoded by dnmL (C6K8M0)
   enzyme: glucose-1-phosphate thymidylyltransferase [Sulfolobus tokodaii], encoded by ST0452 (STK_04520); cofactors: Mg2+
   enzyme: glucose-1-phosphate thymidylyltransferase [Micromonospora megalomicea], encoded by megL
2. dTDP-α-D-glucose => H2O + dTDP-4-dehydro-6-deoxy-α-D-glucopyranose (EC 4.2.1.46; DTDPGLUCDEHYDRAT-RXN)
   enzyme: dTDP-glucose 4,6-dehydratase [Streptomyces sp. KCTC 0041BP], encoded by gerE (Q331R3); cofactors: NAD+
   enzyme: dTDP-glucose 4,6-dehydratase [Escherichia coli], encoded by rmlB (Q6E7F4)
   enzyme: dTDP-glucose 4,6-dehydratase [Aneurinibacillus thermoaerophilus], encoded by rmlB (Q6T1W2)
   enzyme: dTDP-glucose 4,6-dehydratase [Streptomyces venezuelae], encoded by desIV (Q9ZGH3), jadT (Q939Q5)
   enzyme: dTDP-glucose 4,6-dehydratase [Actinoalloteichus caeruleus], encoded by novT (Q9L9E8)
   enzyme: dTDP-glucose 4,6-dehydratase, gene not recorded
   enzyme: dTDP-glucose 4,6-dehydratase [Streptomyces fradiae], encoded by tylA2 (Q54144)
   enzyme: dTDP-glucose 4,6-dehydratase [Escherichia coli], encoded by rfbB (b2041); cofactors: NAD+; inhibited by R'C(R)SH, dTDP-6-deoxy-α-D-glucose (competitive); located in cytosol
   enzyme: dTDP-glucose 4,6-dehydratase [Streptomyces argillaceus], encoded by mtmE (Q194R3)
   enzyme: dTDP-D-glucose 4,6-dehydratase [Streptomyces peucetius subsp. caesius], encoded by dnmM (Q9R5L1); cofactors: NAD+
   enzyme: dTDP-glucose 4,6-dehydratase [Streptomyces ravidus], encoded by ravE (D1H0J1); cofactors: NAD+
   enzyme: dTDP-glucose 4,6-dehydratase [Streptomyces antibioticus], encoded by oleE (Q9RR28)
   enzyme: dTDP-glucose-4,6-dehydratase [Haloferax volcanii], encoded by agl12 (HVO_2059)
   enzyme: dTDP-glucose 4,6-dehydratase [Saccharopolyspora erythraea], encoded by gdh (Q54116); cofactors: NAD+; inhibited by dTTP (competitive), dTDP (competitive)
   enzyme: dTDP-glucose 4,6-dehydratase [Escherichia coli], encoded by rffG (b3788); cofactors: NAD+; located in cytosol
   enzyme: dTDP-glucose 4,6-dehydratase [Saccharopolyspora spinosa], encoded by gdh (Q93EK0); activated by NAD+
   enzyme: dTDP-glucose 4,6-dehydratase [Micromonospora megalomicea], encoded by megM
3. dTDP-4-dehydro-6-deoxy-α-D-glucopyranose => dTDP-2,6-dideoxy-D-glycero-hex-2-enos-4-ulose + H2O + H+ (RXN-12404)
   enzyme: dTDP-4-dehydro-6-deoxy-D-glucose 2,3-dehydratase [Streptomyces argillaceus], encoded by mtmV (Q194Q2)
   enzyme: dTDP-4-dehydro-6-deoxy-D-glucose 2,3-dehydratase [Saccharopolyspora spinosa], encoded by spnO (A8926_6443)
   enzyme: dTDP-4-dehydro-6-deoxy-D-glucose 2,3-dehydratase [Saccharopolyspora erythraea], encoded by eryBVI (A4F7N4)
   enzyme: dTDP-4-dehydro-6-deoxy-D-glucose 2,3-dehydratase [Amycolatopsis orientalis], encoded by evaA (O52793)
   enzyme: dTDP-4-dehydro-6-deoxy-D-glucose 2,3-dehydratase [Streptomyces antibioticus], encoded by oleV (Q9RR31)
   enzyme: dTDP-4-dehydro-6-deoxy-D-glucose 2,3-dehydratase [Micromonospora megalomicea], encoded by megBVI (Q9F841)
   enzyme: dTDP-4-dehydro-6-deoxy-D-glucose 2,3-dehydratase [Streptomyces venezuelae], encoded by jadO (Q9AL96)
4. dTDP-2,6-dideoxy-D-glycero-hex-2-enos-4-ulose + H+ => dTDP-3,4-didehydro-2,6-dideoxy-α-D-glucose (RXN-12943; spontaneous)
5. dTDP-3,4-didehydro-2,6-dideoxy-α-D-glucose + NADPH + H+ => dTDP-4-dehydro-2,6-dideoxy-α-D-threo-hexopyranose + NADP+ (EC 1.1.1.384; RXN-16262)
   enzyme: dTDP-3,4-didehydro-2,6-dideoxy-α-D-glucose reductase [Streptomyces venezuelae], encoded by jadP (Q939Q8)
   enzyme: dTDP-3,4-diketo-2,6-dideoxy-D-glucose 3-ketoreductase [Saccharopolyspora spinosa], encoded by spnN (Q9ALN5)
   enzyme: dTDP-2,6-dideoxy-D-glycero-hex-2-enos-4-ulose 3-ketoreductase [Streptomyces antibioticus], encoded by oleW (Q9RR32)
6. dTDP-4-dehydro-2,6-dideoxy-α-D-threo-hexopyranose + 2 reduced ferredoxin [iron-sulfur] cluster + 2 H+ => dTDP-4-dehydro-2,3,6-trideoxy-α-D-hexopyranose + H2O + 2 oxidized ferredoxin [iron-sulfur] cluster (EC 4.2.1.164; RXN-12406)
   enzyme: dTDP-4-dehydro-2,6-dideoxy-D-glucose 3-dehydratase [Saccharopolyspora spinosa], encoded by spnQ (Q9ALN8); cofactors: a [2Fe-2S] iron-sulfur cluster, pyridoxamine 5'-phosphate
7. dTDP-4-dehydro-2,3,6-trideoxy-α-D-hexopyranose + L-glutamate <=> dTDP-4-amino-2,3,4,6-tetradeoxy-α-D-erythro-hexopyranose + 2-oxoglutarate (EC 2.6.1.110; RXN-12407)
   enzyme: dTDP-4-dehydro-2,3,6-trideoxy-D-glucose 4-aminotransferase [Saccharopolyspora spinosa], encoded by spnR (Q9ALN9); cofactors: pyridoxal 5'-phosphate
8. S-adenosyl-L-methionine + dTDP-4-amino-2,3,4,6-tetradeoxy-α-D-erythro-hexopyranose => S-adenosyl-L-homocysteine + dTDP-N-monodesmethyl-α-D-forosamine + H+ (RXN-12409)
   enzyme: dTDP-4-amino-2,3,4,6-tetradeoxy-D-glucose N,N-dimethyltransferase [Saccharopolyspora spinosa], encoded by spnS (Q9ALP0)
9. S-adenosyl-L-methionine + dTDP-N-monodesmethyl-α-D-forosamine => S-adenosyl-L-homocysteine + dTDP-α-D-forosamine + H+ (RXN-12408)
   enzyme: dTDP-4-amino-2,3,4,6-tetradeoxy-D-glucose N,N-dimethyltransferase [Saccharopolyspora spinosa], encoded by spnS (Q9ALP0)
10. dTDP-3,4-didehydro-2,6-dideoxy-α-D-glucose + L-glutamate <=> dTDP-3-amino-4-dehydro-2,3,6-trideoxy-α-D-glucose + 2-oxoglutarate (EC 2.6.1.-; RXN-15233)
   enzyme: dTDP-3,4-didehydro-2,6-dideoxy-α-D-glucose aminotransferase [Amycolatopsis orientalis], encoded by evaB (O52807); cofactors: pyridoxal 5'-phosphate
   enzyme: dTDP-2,6-dideoxy-D-glycero-hex-2-enos-4-ulose transaminase [Micromonospora megalomicea], encoded by megDII (Q9F837)
   follows step 4
11. 2 S-adenosyl-L-methionine + dTDP-3-amino-4-dehydro-2,3,6-trideoxy-α-D-glucose => 2 S-adenosyl-L-homocysteine + dTDP-3-N,N-dimethylamino-4-oxo-2,3,6-trideoxy-α-D-glucose + 2 H+ (EC 2.1.1.-; RXN-13667)
   enzyme: dTDP-3-amino-4-oxo-2,3,6-trideoxy-α-D-glucose N,N-dimethyltransferase [Micromonospora megalomicea], encoded by megDIII (Q9F836)
12. dTDP-3-N,N-dimethylamino-4-oxo-2,3,6-trideoxy-α-D-glucose => dTDP-3-N,N-dimethylamino-4-oxo-2,3,6-trideoxy-α-L-glucose (EC 5.1.3.-; RXN-13659)
   enzyme: dTDP-3-N,N-dimethylamino-4-oxo-2,3,6-trideoxy-α-D-glucose 5-epimerase [Micromonospora megalomicea], encoded by megDIV (Q9F835)
13. dTDP-3-N,N-dimethylamino-4-oxo-2,3,6-trideoxy-α-L-glucose + NADPH + H+ => dTDP-L-megosamine + NADP+ (EC 1.1.1.-; RXN-13660)
   enzyme: dTDP-3-N,N-dimethylamino-4-oxo-2,3,6-trideoxy-α-L-glucose 4-ketoreductase [Micromonospora megalomicea], encoded by megDV (Q9F834)
14. dTDP-4-dehydro-2,6-dideoxy-α-D-threo-hexopyranose => dTDP-4-dehydro-2,6-dideoxy-β-L-galactose (EC 5.1.3.-; RXN-12928)
   enzyme: dTDP-4-oxo-2,6-dideoxy-D-glucose 3,5-epimerase [Streptomyces antibioticus], encoded by oleL (Q9RR30)
   follows step 5
15. dTDP-4-dehydro-2,6-dideoxy-β-L-galactose + NADPH + H+ => dTDP-L-olivose + NADP+ (EC 1.1.1.-; RXN-12929)
   enzyme: dTDP-4,6-dihydroxy-2-methyloxan-3-one 4-ketoreductase [Streptomyces antibioticus], encoded by oleU (Q9RR27)
16. dTDP-2,6-dideoxy-D-glycero-hex-2-enos-4-ulose + NAD(P)H + 2 H+ => dTDP-4-dehydro-2,6-dideoxy-α-D-allose + NAD(P)+ (EC 1.17.1.-; RXN-12940)
   enzyme: dTDP-(2R,6S)-6-hydroxy-2-methyl-3-oxo-3,6-dihydro-2H-pyran-4-olate 3-ketoreductase (dTDP-4-dehydro-2,6-dideoxy-α-D-allose-forming) [Micromonospora megalomicea], encoded by megBIIb (Q9F833) + megBIIa (Q9F825)
   enzyme: dTDP-(2R,6S)-6-hydroxy-2-methyl-3-oxo-3,6-dihydro-2H-pyran-4-olate 3-ketoreductase (dTDP-4-dehydro-2,6-dideoxy-α-D-allose-forming) [Saccharopolyspora erythraea], encoded by eryBII (A4F7P4)
   follows step 3
17. S-adenosyl-L-methionine + dTDP-4-dehydro-2,6-dideoxy-α-D-allose => S-adenosyl-L-homocysteine + dTDP-4-dehydro-3-C-methyl-2,6-dideoxy-α-L-allose + H+ (EC 2.1.1.-; RXN-12941)
   enzyme: dTDP-4-dehydro-2,6-dideoxy-α-D-allose 3-C-methyltransferase [Saccharopolyspora erythraea], encoded by eryBIII (A4F7P8)
18. dTDP-4-dehydro-3-C-methyl-2,6-dideoxy-α-L-allose => dTDP-4-dehydro-3-C-methyl-2,6-dideoxy-β-L-galactose (EC 5.1.3.-; RXN-12942)
   enzyme: dTDP-4-dehydro-3-C-methyl-2,6-dideoxy-α-L-allose 5-epimerase, gene not recorded
   enzyme: dTDP-4-dehydro-3-C-methyl-2,6-dideoxy-alpha-L-allose 5-epimerase [Saccharopolyspora erythraea], encoded by eryBVII
19. dTDP-4-dehydro-3-C-methyl-2,6-dideoxy-β-L-galactose + NADPH + H+ => dTDP-β-L-mycarose + NADP+ (EC 1.1.1.-; RXN-12935)
   enzyme: dTDP-4-dehydro-3-methyl-2,6-dideoxy-α-L-galactose 4-ketoreductase [Saccharopolyspora erythraea], encoded by eryBIV (A4F7N7)
20. S-adenosyl-L-methionine + dTDP-4-dehydro-2,6-dideoxy-α-D-threo-hexopyranose => S-adenosyl-L-homocysteine + dTDP-4-dehydro-3-C-methyl-2,6-dideoxy-α-D-glucose + H+ (EC 2.1.1.-; RXN-12931)
   enzyme: dTDP-4-oxo-2,6-dideoxy-D-glucose 3-C-methyltransferase [Streptomyces argillaceus], encoded by mtmC (Q194Q4)
   follows step 5
21. dTDP-4-dehydro-3-C-methyl-2,6-dideoxy-α-D-glucose + NADPH + H+ => dTDP-D-mycarose + NADP+ (EC 1.1.1.-; RXN-12932)
   enzyme: dTDP-(2R,4S,6S)-4,6-dihydroxy-2,4-dimethyloxan-3-one 4-ketoreductase [Streptomyces argillaceus], encoded by mtmTIII (Q194Q5)
22. dTDP-4-dehydro-2,6-dideoxy-α-D-threo-hexopyranose + NADPH + H+ => dTDP-α-D-olivose + NADP+ (EC 1.1.1.-; RXN-12921)
   enzyme: dTDP-4-oxo-2,6-dideoxy-D-glucose 4-ketoreductase (dTDP-D-olivose producing) [Streptomyces argillaceus], encoded by mtmC (Q194Q4)
   follows step 5
23. dTDP-4-dehydro-2,6-dideoxy-α-D-threo-hexopyranose + NADPH + H+ => dTDP-β-D-oliose + NADP+ (EC 1.1.1.-; RXN-12930)
   enzyme: dTDP-4-oxo-2,6-dideoxy-D-glucose 4-ketoreductase (dTDP-D-oliose producing) [Streptomyces argillaceus], encoded by mtmU (Q194Q3)
   follows step 5

Genes (60): rffH, gtt, agl11, oleS, rfbA, rmlA, gerD, desIII, novV, mtmD, ravd, tylA1, dnmL, ST0452, megL, jadQ, gerE, rmlB, desIV, novT, tylA2, rfbB, jadT, mtmE, dnmM, ravE, oleE, agl12, gdh, rffG, megM, mtmV, spnO, eryBVI, evaA, oleV, megBVI, jadO, jadP, spnN, oleW, spnQ, spnR, spnS, evaB, megDII, megDIII, megDIV, megDV, oleL, oleU, megBIIb, megBIIa, eryBII, eryBIII, eryBVII, eryBIV, mtmC, mtmTIII, mtmU

Identifier: PWY-7438
Pathway class: dTDP-sugar Biosynthesis
Sub-pathways: dTDP-alpha-D-forosamine biosynthesis; dTDP-alpha-D-olivose, dTDP-alpha-D-oliose and dTDP-alpha-D-mycarose biosynthesis; dTDP-beta-L-olivose biosynthesis; dTDP-beta-L-mycarose biosynthesis; dTDP-beta-L-megosamine biosynthesis
Expected taxonomic range: Actinobacteria
Key reactions: dTDP-4-amino-2,3,4,6-tetradeoxy-D-glucose N,N-dimethyltransferase; dTDP-4,6-dihydroxy-2-methyloxan-3-one 4-ketoreductase; dTDP-3-N,N-dimethylamino-4-oxo-2,3,6-trideoxy-alpha-L-glucose 4-ketoreductase; dTDP-4-dehydro-3-methyl-2,6-dideoxy-alpha-L-galactose 4-ketoreductase; dTDP-4-oxo-2,6-dideoxy-D-glucose 4-ketoreductase (dTDP-D-oliose producing); dTDP-(2R,4S,6S)-4,6-dihydroxy-2,4-dimethyloxan-3-one 4-ketoreductase; dTDP-4-oxo-2,6-dideoxy-D-glucose 4-ketoreductase (dTDP-D-olivose producing)
